Glutathione peroxidase 1 (GPX1, YKL026C, UniProt P36014)

Organism: Saccharomyces cerevisiae S288C
EC: 1.11.1.24, 1.11.1.9
General function: Involved in glutathione peroxidase activity
Specific function: May constitute a glutathione peroxidase-like protective system against oxidative stresses

Reactions
Hydrogen peroxide + Glutathione <=> water + Oxidized glutathione

Pathways
Glutathione metabolism (PW002395); Arachidonic acid metabolism (ec00590); Glutathione metabolism (ec00480)

Metabolites
Oxidized glutathione; Glutathione; glutathione disulfide; Hydrogen peroxide; water

Gene Ontology
Function: antioxidant activity; peroxidase activity; glutathione peroxidase activity
Process: oxidation reduction; response to stimulus; response to stress; response to oxidative stress; metabolic process

References
PMID 8196765, PMID 11445588, PMID 17322287